NLRP14
Organism: Homo sapiens
Identifier: Q86W24
Protein name: NACHT, LRR and PYD domains-containing protein 14

Regulation collected from pathway and interaction resources:
- Binding partners, no direction known: NLRP14 [HINT, InnateDB; PMID 25004977]

Intercellular roles and location: intracellular, receptor